Organism: Caulobacter sp. (strain K31)

Sub-pathway: L-glutamate and succinate from L-arginine
Step 4 of 5: N-succinylglutamate 5-semialdehyde dehydrogenase, gene astD (Caul_2203), UniProt B0T8I8, EC 1.2.1.71
  N-succinyl-L-glutamate 5-semialdehyde + NAD(+) + H2O = N-succinyl-L-glutamate + NADH + 2 H(+) [RHEA:10812]
  Function: Catalyzes the NAD-dependent reduction of succinylglutamate semialdehyde into succinylglutamate.
  Evidence for the pathway: by sequence model

Pathway: L-arginine degradation via AST pathway (amino-acid degradation) in Caulobacter sp. (strain K31).
